Reaction: Cysteine <-> Cysteine (SABIO-RK)

Saccharomyces cerevisiae: enzyme, YCT1 (Q12235). Source: Yct1p, a novel, high-affinity, cysteine-specific transporter from the yeast Saccharomyces cerevisiae (PMID 17435223).
  Cysteine => Cysteine; rate law Michaelis-Menten; 30 °C; concentration(Cysteine) 1e-05 to 0.0001 M, Vmax 3.733e-07 ± 1.05e-07 mol s^-1 g^-1, Km(Cysteine) 5.54e-05 ± 6.1e-06 M